ENVZ-MONOMER (cpd29247) in ModelSEED biochemistry

Formed in:
- OMPR-MONOMER + PHOSPHO-ENVZ <=> ENVZ-MONOMER + PHOSPHO-OMPR (rxn28764)
Consumed in:
- ATP + ENVZ-MONOMER <=> ADP + PHOSPHO-ENVZ (rxn27848)